Curated chemical-gene interactions, Comparative Toxicogenomics Database
Organism: Homo sapiens

Interactions in context:
- the compound inhibits the reaction [Oxygen deficiency results in increased expression of CAV1 protein] (PMID 18717816)
- the compound inhibits the reaction [Phenytoin results in increased expression of CYP2B6 mRNA] (PMID 18206661)
- the compound inhibits the reaction [[IL1B protein co-treated with TNF protein co-treated with IFNG protein] results in increased activity of NOS2 protein] (PMID 11076874)
- the compound inhibits the reaction [ITGB2 protein results in increased activity of RAP1A protein] (PMID 16963453)
- the compound inhibits the reaction [ITGB2 protein results in increased activity of RAP2A protein] (PMID 16963453)
- [the compound results in decreased activity of NOS2 protein] inhibits the reaction [Fluvastatin results in increased abundance of Nitric Oxide] (PMID 24964743)
- the compound inhibits the reaction [Fluvastatin results in decreased expression of TFRC protein] (PMID 24964743)
- the compound inhibits the reaction [GGTI 298 results in decreased expression of TFRC protein] (PMID 24964743)

Effects on cell and tissue processes:
- the compound inhibits the reaction [Fluvastatin results in decreased iron ion transport], in Breast, Cell Line, Tumor (PMID 24964743)
- the compound inhibits the reaction [GGTI 298 results in decreased iron ion transport], in Breast, Cell Line, Tumor (PMID 24964743)
- the compound inhibits the reaction [[[osteum co-treated with Palmitic Acid] affects reactive oxygen species metabolic process] which results in increased abundance of Reactive Oxygen Species], in Kidney Tubules, Proximal, Cell Line, Transformed (PMID 31454063)

Compound: N-(3-(aminomethyl)benzyl)acetamidine (MeSH C104820)
